C3AR1-mediated signaling via G-alpha-i (inhibitory), inhibiting adenylate cyclase) following activation by anaphylatoxin C3a (Human).
Organism: Homo sapiens
Type: Gene Ontology causal activity model

Activities in causal order:
1. chemokine activity, enabled by C3 [direct assay: PMID 5778786]
   input: C3AR1 [PMID 37852260]
   occurs in: extracellular region [PMID 37852260]
   part of: leukocyte chemotaxis (part of complement activation) [PMID 342601]
   directly positively regulates (+) step 2 (C3AR1 complement component C3a receptor activity) [direct assay: PMID 18308860, PMID 39093700]

2. complement component C3a receptor activity, enabled by C3AR1 [direct assay: PMID 37169960]
   input: GNAI1 [PMID 37169960]
   occurs in: plasma membrane [PMID 11564766]
   part of: complement receptor mediated signaling pathway (part of adenylate cyclase-inhibiting G protein-coupled receptor signaling pathway) [PMID 37169960]
   directly positively regulates (+) step 3 (GNAI1 G protein activity) [direct assay: PMID 37963465]

3. G protein activity, enabled by GNAI1 [direct assay: PMID 33762731]
   occurs in: cytoplasmic side of plasma membrane [PMID 17635935]
   part of: adenylate cyclase-inhibiting G protein-coupled receptor signaling pathway [PMID 34239069]
   directly negatively regulates (-) step 4 (ADCY6 adenylate cyclase activity) [sequence similarity: GO_REF:0000024]

4. adenylate cyclase activity, enabled by ADCY6 [direct assay: PMID 17916776, PMID 23842570]
   output: 3',5'-cyclic AMP [PMID 17916776, PMID 23842570]
   part of: adenylate cyclase-inhibiting G protein-coupled receptor signaling pathway [GO_REF:0000024]

Gene products: ADCY6, C3, C3AR1, GNAI1